Cell-cell adhesion
Organism: Homo sapiens
Source: Raredon 2019

Ligand -> receptor pairs (+ joins subunits):
CDH1 -> ITGAE
GAS6 -> AXL
GAS6 -> MERTK
ICAM1 -> ITGAL
ICAM1 -> ITGAX
NRG1 -> ERBB2
NRG1 -> ERBB3
NRG1 -> ERBB4
PROS1 -> AXL
ICAM1 -> ITGB2
VCAM1 -> ITGB1
VCAM1 -> ITGB2
NCAM1 -> ROBO1

Ligand-side genes: CDH1 (Cadherin-1); GAS6 (Growth arrest-specific protein 6); ICAM1 (Intercellular adhesion molecule 1); NCAM1 (Neural cell adhesion molecule 1); NRG1 (Pro-neuregulin-1, membrane-bound isoform); PROS1 (Vitamin K-dependent protein S); VCAM1 (Vascular cell adhesion protein 1)
Receptor genes: AXL (Tyrosine-protein kinase receptor UFO); ERBB2 (Receptor tyrosine-protein kinase erbB-2); ERBB3 (Receptor tyrosine-protein kinase erbB-3); ERBB4 (Receptor tyrosine-protein kinase erbB-4); ITGAE (Integrin alpha-E); ITGAL (Integrin alpha-L); ITGAX (Integrin alpha-X); ITGB1 (Integrin beta-1); ITGB2 (Integrin beta-2); MERTK (Tyrosine-protein kinase Mer); ROBO1 (Roundabout homolog 1)